2-amino-3-ketobutyrate CoA ligase (8-amino-7-oxononanoate synthase, bioF, UniProt A6UYW1)

Organism: Pseudomonas paraeruginosa PA7
EC: 2.3.1.47
Copies in the complex: 2

Reactions catalysed:
L-2-Amino-3-oxobutanoic acid + Coenzyme A => Acetyl-CoA + Glycine

Regulation:
Aminomalonic acid inhibits (-) 2-amino-3-ketobutyrate CoA ligase

Function:
Catalyzes the decarboxylative condensation of pimeloyl-[acyl-carrier protein] and L-alanine to produce 8-amino-7-oxononanoate (AON), [acyl-carrier protein], and carbon dioxide.